# Dual specificity protein phosphatase CDC14C (gene CDC14C, UniProt A4D256, HMDBP11628); also called CDC14 cell division cycle 14 homolog C

Organism: Homo sapiens
EC: 3.1.3.16, 3.1.3.48
Specific function: Dual-specificity phosphatase. Preferentially dephosphorylates proteins modified by proline-directed kinases (By similarity).

## Reactions
Protein tyrosine phosphate + Water = protein tyrosine + Phosphate (experimental data)
A phosphoprotein + Water = a protein + Phosphate (experimental data)

## Associated metabolites
Water; Phosphate

## Gene Ontology
Biological process: peptidyl-tyrosine dephosphorylation
Cellular component: nucleolus; integral to membrane
Molecular function: protein tyrosine/serine/threonine phosphatase activity; protein tyrosine phosphatase activity